Raf1 (MGI:MGI:97847)
Organism: Mus musculus
Type: Gene Ontology causal activity model

Annotated activities:
- Raf1 acts causally upstream of or within intracellular signal transduction [PMID 10329666]
- Raf1 acts causally upstream of or within neurotrophin TRK receptor signaling pathway (occurs in neuron; occurs in dorsal root ganglion) [PMID 9852579]
- Raf1 acts causally upstream of or within insulin secretion involved in cellular response to glucose stimulus [PMID 21817126]
- Raf1 acts causally upstream of or within negative regulation of extrinsic apoptotic signaling pathway via death domain receptors [PMID 16365167]
- Raf1 acts causally upstream of or within thyroid gland development [PMID 18952847]
- Raf1 acts causally upstream of or within somatic stem cell population maintenance (acts on population of epithelial fate stem cell) [PMID 23022482]
- Raf1 acts causally upstream of or within face development [PMID 18952847]
- Raf1 acts causally upstream of or within thymus development [PMID 18952847]
- Raf1 acts causally upstream of or within intermediate filament cytoskeleton organization (occurs in fibroblast) [PMID 16365167]
- Raf1 acts causally upstream of or within intracellular glucose homeostasis [PMID 21817126]
- Raf1 acts causally upstream of or within positive regulation of transcription by RNA polymerase II [PMID 21817126]
- Raf1 acts causally upstream of or within cell differentiation (occurs in mouse) [PMID 10704835]
- Raf1 acts causally upstream of or within response to muscle stretch (occurs in diaphragm) [PMID 20442316]
- Raf1 acts causally upstream of or within death-inducing signaling complex assembly (occurs in fibroblast) [PMID 16365167]
- Raf1 acts causally upstream of or within positive regulation of protein phosphorylation [PMID 21817126]
- Raf1 has protein binding; input Sorbs3 [PMID 15836771]
- Raf1 has protein binding; input Rap1b [PMID 14712229]
- Raf1 has protein binding; input Rock2 [PMID 16365167]
- Raf1 has protein kinase activity [PMID 10329666]
- Raf1 has small GTPase binding; input Hras [PMID 16954213]
Other statements:
- Raf1 (located in Golgi apparatus) [PMID 17724343]
- Raf1 (located in cytoplasm) [PMID 17724343]
- Raf1 (located in cytosol) [PMID 10329666]
- Raf1 (located in plasma membrane) [PMID 17724343]